RHO3 (SGD:S000001380)
GO-CAM causal activity model. Organism: Saccharomyces cerevisiae S288C.

Annotated activities:
- RHO3 has GTP binding [direct assay: PMID 10207081]
- RHO3 has GTPase activity [direct assay: PMID 10526184]
- RHO3 acts in establishment or maintenance of actin cytoskeleton polarity [mutant phenotype: PMID 8852836]
- RHO3 acts in positive regulation of formin-nucleated actin cable assembly [genetic interaction: PMID 12810699]
- RHO3 acts in positive regulation of exocytosis [genetic interaction: PMID 8852836]
Other statements:
- RHO3 (located in cellular bud) [direct assay: PMID 10207081]
- RHO3 (located in cytosol) [direct assay: PMID 10207081]
- RHO3 (located in plasma membrane) [high throughput direct assay: PMID 16622836]